Organism: O'nyong-nyong virus strain Gulu
EC: 2.1.1.-, 2.7.7.-, 3.4.22.-, 3.6.1.15, 3.6.1.74, 3.6.4.13, 3.2.2.-, 2.7.7.19, 2.7.7.48
Specific function: Inactive precursor of the viral replicase, which is activated by cleavages carried out by the viral protease nsP2.The early replication complex formed by the polyprotein P123 and nsP4 synthesizes minus-strand RNAs (By similarity). As soon P123 is cleaved into mature proteins, the plus-strand RNAs synthesis begins (By similarity).Cytoplasmic capping enzyme that catalyzes two virus-specific reactions: methyltransferase and nsP1 guanylyltransferase (By similarity). mRNA-capping is necessary since all viral RNAs are synthesized in the cytoplasm, and host capping enzymes are restricted to the nucleus (Probable). The enzymatic reaction involves a covalent link between 7-methyl-GMP and nsP1, whereas eukaryotic capping enzymes form a covalent complex only with GMP (Probable). nsP1 capping consists in the following reactions: GTP is first methylated into 7-methyl-GMP and then is covalently linked to nsP1 to form the m7GMp-nsP1 complex from which 7-methyl-GMP complex is transferred to the mRNA to create the cap structure (By similarity). NsP1 is also needed for the initiation of the minus-strand RNAs synthesis (By similarity). Probably serves as a membrane anchor for the replication complex composed of nsP1-nsP4 (By similarity). Palmitoylated nsP1 is remodeling host cell cytoskeleton, and induces filopodium-like structure formation at the surface of the host cell (By similarity).Multifunctional protein whose N-terminus is part of the RNA polymerase complex and displays NTPase, RNA triphosphatase and helicase activities (By similarity). NTPase and RNA triphosphatase are involved in viral RNA capping and helicase keeps a check on the dsRNA replication intermediates (By similarity). The C-terminus harbors a protease that specifically cleaves the polyproteins and releases the mature proteins (By similarity). Required for the shutoff of minus-strand RNAs synthesis (By similarity). Specifically inhibits the host IFN response by promoting the nuclear export of host STAT1 (By similarity). Also inhibits host transcription by inducing the rapid proteasome-dependent degradation of POLR2A, a catalytic subunit of the RNAPII complex (By similarity). The resulting inhibition of cellular protein synthesis serves to ensure maximal viral gene expression and to evade host immune response (By similarity).Seems to be essential for minus-strand RNAs and subgenomic 26S mRNAs synthesis (By similarity). Displays mono-ADP-ribosylhydrolase activity (By similarity). ADP-ribosylation is a post-translational modification that controls various processes of the host cell and the virus probably needs to revert it for optimal viral replication (By similarity). Binds proteins of G3BP family and sequesters them into the viral RNA replication complexes thereby inhibiting the formation of host stress granules on viral mRNAs (By similarity). The nsp3-G3BP complexes bind viral RNAs and probably orchestrate the assembly of viral replication complexes, thanks to the ability of G3BP family members to self-assemble and bind DNA (By similarity).RNA dependent RNA polymerase (By similarity). Replicates genomic and antigenomic RNA by recognizing replications specific signals. The early replication complex formed by the polyprotein P123 and nsP4 synthesizes minus-strand RNAs (By similarity). The late replication complex composed of fully processed nsP1-nsP4 is responsible for the production of genomic and subgenomic plus-strand RNAs (By similarity).
Domains: A1pp; (PF01661), RdRP_2 (PF00978), Viral_helicase1 (PF01443), Vmethyltransf (PF01660), Peptidase_C9 (PF01707)

Gene Ontology:
Biological process: transcription, DNA-dependent; viral RNA genome replication; 7-methylguanosine mRNA capping; suppression by virus of host RNA polymerase II activity
Cellular component: host cell filopodium; host cell plasma membrane; host cell nucleus; host cell cytoplasmic vesicle membrane; membrane
Molecular function: metal ion binding; RNA-directed RNA polymerase activity; polynucleotide 5'-phosphatase activity; cysteine-type peptidase activity; mRNA methyltransferase activity; polynucleotide adenylyltransferase activity; nucleoside-triphosphatase activity; RNA helicase activity; GTP binding; RNA binding; ATP binding

References:
PMID 9875334, PMID 2834873, PMID 2155505

Protein: Polyprotein P1234 (UniProt P13886, HMDBP12366); also called P1234, Non-structural polyprotein